EC 4.3.99.3: 7-carboxy-7-deazaguanine synthase (BRENDA)
Reaction: 6-carboxy-5,6,7,8-tetrahydropterin = 7-carboxy-7-carbaguanine + NH3
Class: Lyases > Carbon-nitrogen lyases > Other carbon-nitrogen lyases
Synonyms: 7-carboxy-7-carbaguanine synthase, CDG synthase, queE, ToyC
BRENDA pathways: tetrahydrofolate metabolism
MetaCyc pathways: preQ0 biosynthesis

Protein in Bacillus subtilis: gene queE [McCarty 2009]; studied in [McCarty 2013]; queE (O31677) [Bruender 2015, Bruender 2017, Lewis 2018]
Reaction and mechanism in Bacillus subtilis: 6-carboxy-5,6,7,8-tetrahydropterin = 7-carboxy-7-carbaguanine + NH3 (reaction mechanism) [McCarty 2013]
Natural substrates and products in Bacillus subtilis: 6-carboxy-5,6,7,8-tetrahydropterin -> 7-carboxy-7-deazaguanine + NH3 [McCarty 2009]; 6-carboxy-5,6,7,8-tetrahydropterin -> 7-carboxy-7-carbaguanine + NH3 [McCarty 2013, Lewis 2018]; 6-carboxy-5,6,7,8-tetrahydropterin -> 7-carboxy-7-carbaguanine + NH3 (the enzyme catalyzes a key step in the biosynthesis of 7-deazapurine containing natural products) [Bruender 2017]
Substrates and products in Bacillus subtilis: 6-carboxy-5,6,7,8-tetrahydropterin -> 7-carboxy-7-deazaguanine + NH3 (substrate from a coupled reaction with Escherichia coli CPH4 synthase) [McCarty 2009]; the enzyme uses a bound [4Fe-4S]+ cluster to catalyze the reductive cleavage of S-adenosyl-L-methionine cofactor to generate methionine and a 5'-deoxyadenosyl radical, which initiates enzymatic transformations requiring H-atom abstraction [McCarty 2013]; 6-carboxy-5,6,7,8-tetrahydropterin -> 7-carboxy-7-carbaguanine + NH3 [Bruender 2015, Bruender 2017]; 6-carboxypterin -> ? (under reducing conditions that would promote the reductive cleavage of S-adenosyl-L-methionine, 6-carboxypterin is turned over to 6-deoxyadenosylpterin, presumably by radical addition of the 5'-deoxyadenosine followed by oxidative decarboxylation to the product. In the absence of the strong reductant, dithionite, the carboxylate of 6-carboxypterin is esterified to generate 6-carboxypterin-5'-deoxyadenosyl ester) [Bruender 2017]
Cofactors in Bacillus subtilis: S-adenosyl-L-methionine (dependent on. Members of the radical SAM superfamily contain a CX3CX2C-motif for binding a [4Fe-4S] cluster, which when reductively activated, cleaves SAM to 5?-deoxyadenosyl radical, which in turn initiates radical mediated transformations of the substrate) [McCarty 2009]; S-adenosyl-L-methionine (Km is 0.045 mM, the cofactor supports multiple turnovers, it is regenerated at the end of each catalytic cycle) [McCarty 2013]; 4Fe-4S-center (the enzyme requires the one electron reduction of the [4Fe-4S]2+ cluster to the +1 oxidation state. This can be achieved by using a chemical reductant, such as dithionite, or a biological reducing system in which the reducing equivalents are derived from NADPH and transferred to the cluster via flavodoxin reductase and flavodoxin) [Bruender 2015]; S-adenosyl-L-methionine (S-adenosyl-L-methionine-dependent radical enzyme) [Bruender 2015, Bruender 2017, Lewis 2018]; 4Fe-4S-center (S-adenosyl-L-methionine binds to the unique iron atom of a site-differentiated [4Fe-4S] cluster and is reductively cleaved to generate a 5'-deoxyadenosyl radical, which initiates turnover) [Bruender 2017]; 4Fe-4S-center [Lewis 2018]
Metals and ions in Bacillus subtilis: Fe2+ (the enzyme uses a bound [4Fe-4S]+ cluster to catalyze the reductive cleavage of S-adenosyl-L-methionine cofactor to generate methionine, a single [4Fe-4S] cluster per monomer) [McCarty 2013]; Mg2+ (dependent on, Km is 0.21 mM) [McCarty 2013]; Mg2+ (Mg2+ provides key contacts with the substrate 6-carboxy-5,6,7,8-tetrahydropterin and the product 7-carboxy-7-carbaguanine, thus anchoring the molecules in the active site. The formation of either 6-carboxypterin product is not enhanced by the presence of Mg2+) [Bruender 2017]
KM in Bacillus subtilis: steady-state kinetics, overview [McCarty 2013]; 0.02 mM for 6-carboxy-5,6,7,8-tetrahydropterin (pH 7,4, temperature not specified in the publication, recombinant enzyme) [McCarty 2013]
kcat in Bacillus subtilis: 5.4 s-1 for 6-carboxy-5,6,7,8-tetrahydropterin (pH 7,4, temperature not specified in the publication, recombinant enzyme) [McCarty 2013]
Function in Bacillus subtilis: evolution (QueE is a member of the radical SAM organic radical generating enzyme superfamily. Members of the radical SAM superfamily contain a CX3CX2C-motif for binding a [4Fe-4S] cluster, which when reductively activated, cleaves SAM to 5'-deoxyadenosyl radical, which in turn initiates radical mediated transformations of the substrate) [McCarty 2009]; metabolism (QueE is involved in the queuosine biosynthetic pathway of Bacillus subtilis) [McCarty 2009]; evolution (QueE is a member of the radical S-adenosyl-L-methionine superfamily, all of which use a bound [4Fe-4S]+ cluster to catalyze the reductive cleavage of S-adenosyl-L-methionine cofactor to generate methionine and a 5'-deoxyadenosyl radical, which initiates enzymatic transformations requiring H-atom abstraction) [McCarty 2013]; metabolism (the enzyme catalyzes the complex heterocyclic radical-mediated conversion of 6-carboxy-5,6,7,8-tetrahydropterin to 7-carboxy-7-carbaguanine in the third step of the biosynthetic pathway to all 7-deazapurines. 7-Carboxy-7-carbaguanine is the first 7-deazapurine in the biosynthetic pathway and likely the precursor to all naturally occurring 7-deazapurine containing molecules) [McCarty 2013]; mechanism of rearrangement of the enzyme [McCarty 2013]; metabolism (the enzyme catalyzes a key step in the biosynthesis of 7-deazapurine containing natural products) [Bruender 2017]
Subunits in Bacillus subtilis: dimer (2 * 29000, recombinant enzyme, SDS-PAGE) [McCarty 2013]
Molecular weight in Bacillus subtilis: 29000 Da (2 * 29000, recombinant enzyme, SDS-PAGE) [McCarty 2013]
pH optimum in Bacillus subtilis: 7.4 (assay at) [McCarty 2009, McCarty 2013]
Crystal structure in Bacillus subtilis: X-ray crystal structure of dimeric His6 tagged enzyme is determined to 2.55 A resolution by Multiwavelength Anomalous Dispersion [Bruender 2017]
Cloning in Bacillus subtilis: gene queE, expression of His-tagged QueE in Escherichia coli strain BL21(DE3) from plasmid pRM78 [McCarty 2009]; recombinant expression of His6-tagged enzyme in Escherichia coli strain BL21(DE3) [McCarty 2013]; overexpression in Escherichia coli [Lewis 2018]
Purification in Bacillus subtilis: recombinant His-tagged QueE from Escherichia coli strain BL21(DE3) by nickel affinity chromatography [McCarty 2009]; recombinant His6-tagged enzyme from Escherichia coli strain BL21(DE3) by nickel affinity chromatography and gel filtration [McCarty 2013]; a single step purification under anoxic conditions, using the His6 affinity tag step suffices to purify sufficient protein for biochemical, structural, and spectroscopic studies [Lewis 2018]
Names used in Bacillus subtilis: queE [McCarty 2009, McCarty 2013, Bruender 2017, Lewis 2018]; CDG synthase [McCarty 2013, Bruender 2015, Bruender 2017]; ToyC [McCarty 2013]; BsQueE [Bruender 2015]

Protein in Burkholderia multivorans: queE (A0A0H3KB22) [Dowling 2014, Zhu 2015, Jaeger 2017]
Natural substrates and products in Burkholderia multivorans: 6-carboxy-5,6,7,8-tetrahydropterin -> 7-carboxy-7-carbaguanine + NH3 [Dowling 2014, Zhu 2015]
Substrates and products in Burkholderia multivorans: 6-carboxy-5,6,7,8-tetrahydropterin -> 7-carboxy-7-carbaguanine + NH3 (the substrate binds perpendicular to the [4Fe-4S]-bound S-adenosyl-L-methionine cofactor, exposing its C6 hydrogen atom for abstraction and generating the binding site for Mg2+, which directly coordinates to the substrate. Substrate binding generates a metal-binding site) [Dowling 2014]; the enzyme uses a bound [4Fe-4S]+ cluster to catalyze the reductive cleavage of S-adenosyl-L-methionine cofactor to generate methionine and a 5'-deoxyadenosyl radical, which initiates enzymatic transformations requiring H-atom abstraction. To initiate radical chemistry, all AdoMet radical enzymes require the one-electron reduction of the [4Fe-4S] cluster. This electron is typically supplied by a flavodoxin. For the Burkholderia multivorans enzyme, more product is generated using the chemical reductant dithionite [Dowling 2014]; 6-carboxy-5,6,7,8-tetrahydropterin -> 7-carboxy-7-carbaguanine + NH3 (the key ring-contraction step involves a bridged intermediate rather than a ring-opening one. For the QueE-Mg2+ system, the elimination of ammonia is calculated to be rate limiting, determined by investigation at an atomistic level by using the combined quantum mechanics and molecular mechanics method) [Zhu 2015]; 6-carboxy-5,6,7,8-tetrahydropterin -> 7-carboxy-7-carbaguanine + NH3 [Jaeger 2017]
Cofactors in Burkholderia multivorans: to initiate radical chemistry, all AdoMet radical enzymes require the one-electron reduction of the [4Fe-4S] cluster. This electron is typically supplied by a flavodoxin. For the Burkholderia multivorans enzyme, more product is generated using the chemical reductant dithionite [Dowling 2014]; S-adenosyl-L-methionine (the binding site is conserved despite modified enzyme fold) [Dowling 2014]; S-adenosyl-L-methionine (S-adenosyl-L-methionine-dependent radical enzyme) [Zhu 2015, Jaeger 2017]
Metals and ions in Burkholderia multivorans: Fe2+ (the enzyme uses a bound [4Fe-4S]+ cluster to catalyze the reductive cleavage of S-adenosyl-L-methionine cofactor to generate methionine, a single [4Fe-4S] cluster per monomer. The cluster-binding motifs of each monomer are located at opposite ends of the dimer molecule, of the Fe atoms from the cluster are coordinated by three cysteine residues from the CX14CXPhiC motif. The remaining unique Fe binds the alpha-amino and alpha-carboxyl groups of S-adenosyl-L-methionine, which adopts an anti orientation about the glycosidic bond) [Dowling 2014]; Mg2+ (dependent on, the ligand environment about Mg2+ is pseudo-octahedral, with three water ligands, the substrate C4 carbonyl and C6 carboxylate oxygens, and the hydroxyl of T51) [Dowling 2014]; Mg2+ (dependent on) [Zhu 2015]; Mg2+ (the Mg2+ complexation not only brings the substrate into the reactive conformation but also, once a hydrogen atom is abstracted from the substrate, holds the resultant intermediate radical in a highly strained conformation) [Jaeger 2017]
Function in Burkholderia multivorans: evolution (QueE is a member of the radical S-adenosyl-L-methionine superfamily, it varies from the other members in that it contains a hypermodified (beta6/alpha3) protein core and an expanded cluster-binding motif CX14CX2C, structure comparisons, overview) [Dowling 2014]; metabolism (the enzyme catalyzes the complex heterocyclic radical-mediated conversion of 6-carboxy-5,6,7,8-tetrahydropterin to 7-carboxy-7-carbaguanine in the third step of the biosynthetic pathway to all 7-deazapurines. 7-Carboxy-7-carbaguanine is the first 7-deazapurine in the biosynthetic pathway and likely the precursor to all naturally occurring 7-deazapurine containing molecules) [Dowling 2014]; substrate binding generates a metal-binding site [Dowling 2014]
Subunits in Burkholderia multivorans: dimer [Dowling 2014]
pH optimum in Burkholderia multivorans: 7.4 (assay at) [Dowling 2014]
Crystal structure in Burkholderia multivorans: purified His6-tagged enzyme in complex with substrate 6-carboxy-5,6,7,8-tetrahydropterin and cofactor S-adenosyl-L-methionine, X-ray diffraction structure determination and analysis at 2.2-2.6 A resolution [Dowling 2014]
Cloning in Burkholderia multivorans: recombinant expression of His6-tagged enzyme in Escherichia coli strain BL21(DE3) [Dowling 2014]
Purification in Burkholderia multivorans: recombinant His6-tagged enzyme from Escherichia coli strain BL21(DE3) by nickel affinity chromatography and gel filtration [Dowling 2014]
Names used in Burkholderia multivorans: CDG synthase [Dowling 2014, Jaeger 2017]; queE [Dowling 2014, Zhu 2015, Jaeger 2017]

Protein in Escherichia coli: studied in [Grell 2018]
Natural substrates and products in Escherichia coli: 6-carboxy-5,6,7,8-tetrahydropterin -> 7-carboxy-7-carbaguanine + NH3 [Grell 2018]
Cofactors in Escherichia coli: S-adenosyl-L-methionine (S-adenosyl-L-methionine-dependent radical enzyme) [Grell 2018]
Crystal structure in Escherichia coli: the crystal structure of the enzyme is determined to 2.1 A resolution by multi-wavelength anomalous dispersion [Grell 2018]
Cloning in Escherichia coli: expression in Escherichia coli [Grell 2018]
Names used in Escherichia coli: queE [Grell 2018]

Protein in Bacillus subtilis 168: queE (O31677) [Bruender 2015, Bruender 2017, Lewis 2018]
Natural substrates and products in Bacillus subtilis 168: 6-carboxy-5,6,7,8-tetrahydropterin -> 7-carboxy-7-carbaguanine + NH3 (the enzyme catalyzes a key step in the biosynthesis of 7-deazapurine containing natural products) [Bruender 2017]; 6-carboxy-5,6,7,8-tetrahydropterin -> 7-carboxy-7-carbaguanine + NH3 [Lewis 2018]
Substrates and products in Bacillus subtilis 168: 6-carboxy-5,6,7,8-tetrahydropterin -> 7-carboxy-7-carbaguanine + NH3 [Bruender 2015, Bruender 2017]; 6-carboxypterin -> ? (under reducing conditions that would promote the reductive cleavage of S-adenosyl-L-methionine, 6-carboxypterin is turned over to 6-deoxyadenosylpterin, presumably by radical addition of the 5'-deoxyadenosine followed by oxidative decarboxylation to the product. In the absence of the strong reductant, dithionite, the carboxylate of 6-carboxypterin is esterified to generate 6-carboxypterin-5'-deoxyadenosyl ester) [Bruender 2017]

Protein in Burkholderia multivorans ATCC 17616: queE (A0A0H3KB22) [Zhu 2015, Jaeger 2017]
Natural substrates and products in Burkholderia multivorans ATCC 17616: 6-carboxy-5,6,7,8-tetrahydropterin -> 7-carboxy-7-carbaguanine + NH3 [Zhu 2015]
Substrates and products in Burkholderia multivorans ATCC 17616: 6-carboxy-5,6,7,8-tetrahydropterin -> 7-carboxy-7-carbaguanine + NH3 (the key ring-contraction step involves a bridged intermediate rather than a ring-opening one. For the QueE-Mg2+ system, the elimination of ammonia is calculated to be rate limiting, determined by investigation at an atomistic level by using the combined quantum mechanics and molecular mechanics method) [Zhu 2015]; 6-carboxy-5,6,7,8-tetrahydropterin -> 7-carboxy-7-carbaguanine + NH3 [Jaeger 2017]

References:
[McCarty 2009] McCarty, R.M.; Somogyi, A.; Lin, G.; Jacobsen, N.E.; Bandarian, V. The deazapurine biosynthetic pathway revealed: in vitro enzymatic synthesis of PreQ(0) from guanosine 5-triphosphate in four steps (2009), Biochemistry, 48, 3847-3852.
[McCarty 2013] McCarty, R.M.; Krebs, C.; Bandarian, V. Spectroscopic, steady-state kinetic, and mechanistic characterization of the radical SAM enzyme QueE, which catalyzes a complex cyclization reaction in the biosynthesis of 7-deazapurines (2013), Biochemistry, 52, 188-198.
[Dowling 2014] Dowling, D.P.; Bruender, N.A.; Young, A.P.; McCarty, R.M.; Bandarian, V.; Drennan, C.L. Radical SAM enzyme QueE defines a new minimal core fold and metal-dependent mechanism (2014), Nat. Chem. Biol., 10, 106-112.
[Zhu 2015] Zhu, W.; Liu, Y. Ring contraction catalyzed by the metal-dependent radical SAM enzyme 7-carboxy-7-deazaguanine synthase from B. multivorans. theoretical insights into the reaction mechanism and the influence of metal ions (2015), ACS Catal., 5, 3953-3965 .
[Bruender 2015] Bruender, N.A.; Young, A.P.; Bandarian, V. Chemical and biological reduction of the radical SAM enzyme 7-carboxy-7-deazaguanine synthase (2015), Biochemistry, 54, 2903-2910 .
[Jaeger 2017] Jaeger, C.M.; Croft, A.K. Radical reaction control in the AdoMet radical enzyme CDG synthase (QueE) consolidate, destabilize, accelerate (2017), Chemistry, 23, 953-962 .
[Bruender 2017] Bruender, N.A.; Grell, T.A.; Dowling, D.P.; McCarty, R.M.; Drennan, C.L.; Bandarian, V. 7-Carboxy-7-deazaguanine synthase a radical S-adenosyl-L-methionine enzyme with polar tendencies (2017), J. Am. Chem. Soc., 139, 1912-1920 .
[Lewis 2018] Lewis, J.K.; Bruender, N.A.; Bandarian, V. QueE A radical SAM enzyme involved in the biosynthesis of 7-deazapurine containing natural products (2018), Methods Enzymol., 606, 95-118 .
[Grell 2018] Grell, T.A.J.; Bell, B.N.; Nguyen, C.; Dowling, D.P.; Bruender, N.A.; Bandarian, V.; Drennan, C.L. Crystal structure of AdoMet radical enzyme 7-carboxy-7-deazaguanine synthase from Escherichia coli suggests how modifications near [4Fe-4S] cluster engender flavodoxin specificity (2018), Protein Sci., 28, 202-215 .